1-dodecanoylglycerol + (9Z)-octadecenoyl-CoA = 1-dodecanoyl-3-(9Z-octadecenoyl)-glycerol + CoA
Rhea reaction RHEA:77587

Left side:
- 1-dodecanoylglycerol [1-monolauroylglycerol]: CHEBI:75539; formula C15H30O4, charge 0; SMILES CCCCCCCCCCCC(=O)OCC(O)CO
- (9Z)-octadecenoyl-CoA [oleoyl-CoA(4−)]: CHEBI:57387; formula C39H64N7O17P3S, charge -4; SMILES CCCCCCCC/C=C\CCCCCCCC(=O)SCCNC(=O)CCNC(=O)[C@H](O)C(C)(C)COP(=O)([O-])OP(=O)([O-])OC[C@H]1O[C@@H](n2cnc3c(N)ncnc32)[C@H](O)[C@@H]1OP(=O)([O-])[O-]
Right side:
- 1-dodecanoyl-3-(9Z-octadecenoyl)-glycerol [1-lauroyl-3-oleoylglycerol]: CHEBI:197406; formula C33H62O5, charge 0; SMILES CCCCCCCC/C=C\CCCCCCCC(=O)OCC(O)COC(=O)CCCCCCCCCCC
- CoA [coenzyme A(4−)]: CHEBI:57287; formula C21H32N7O16P3S, charge -4; SMILES CC(C)(COP(=O)([O-])OP(=O)([O-])OC[C@H]1O[C@@H](n2cnc3c(N)ncnc32)[C@H](O)[C@@H]1OP(=O)([O-])[O-])[C@@H](O)C(=O)NCCC(=O)NCCS
Reaction SMILES (left to right): CCCCCCCCCCCC(=O)OCC(O)CO.CCCCCCCC/C=C\CCCCCCCC(=O)SCCNC(=O)CCNC(=O)[C@H](O)C(C)(C)COP(=O)([O-])OP(=O)([O-])OC[C@H]1O[C@@H](N2C=NC3=C2N=CN=C3N)[C@H](O)[C@@H]1OP(=O)([O-])[O-]>>CCCCCCCC/C=C\CCCCCCCC(=O)OCC(O)COC(=O)CCCCCCCCCCC.CC(C)(COP(=O)([O-])OP(=O)([O-])OC[C@H]1O[C@@H](N2C=NC3=C2N=CN=C3N)[C@H](O)[C@@H]1OP(=O)([O-])[O-])[C@@H](O)C(=O)NCCC(=O)NCCS
Status: approved, chemically balanced.
Specific form of: a 1-acylglycerol + an acyl-CoA = a 1,3-diacylglycerol + CoA (RHEA:77571)

Enzymes curated in Swiss-Prot (5 proteins, 3 organisms):
- Mus musculus (Mouse): Mogat2, 2-acylglycerol O-acyltransferase 2 (Q80W94; physiological direction left-to-right; experimental; PMID:12730219); Mogat1, 2-acylglycerol O-acyltransferase 1 (Q91ZV4; physiological direction left-to-right; curator inference; PMID:12621063)
- Bos taurus (Bovine): MOGAT1, 2-acylglycerol O-acyltransferase 1 (Q70VZ7; physiological direction left-to-right; by similarity)
- Homo sapiens (Human): MOGAT2, 2-acylglycerol O-acyltransferase 2 (Q3SYC2; physiological direction left-to-right; curator inference; PMID:12621063); MOGAT1, 2-acylglycerol O-acyltransferase 1 (Q96PD6; physiological direction left-to-right; by similarity)

Literature: PMID:12621063, PMID:12730219
